TOM71 (SGD:S000001159)
GO-CAM causal activity model. Organism: Saccharomyces cerevisiae S288C.

Annotated activities:
- TOM71 acts in mitochondrial protein import pathway [PMID 18007655]
- TOM71 has transmembrane protein transporter activity [PMID 8663394]
Other statements:
- TOM71 (located in mitochondrial outer membrane) [PMID 16407407]
- TOM71 (located in mitochondrial outer membrane) [PMID 16689936]
- TOM71 (located in mitochondrial outer membrane) [PMID 8663394]
- TOM71 (located in mitochondrion) [PMID 16823961]
- TOM71 (located in mitochondrion) [PMID 24769239]